Organism: Aspergillus oryzae (strain ATCC 42149 / RIB 40) (Yellow koji mold)

Sub-pathway: UMP from orotate
Step 2 of 2: Orotidine 5'-phosphate decarboxylase, gene pyrG, UniProt O13416, EC 4.1.1.23
  orotidine 5'-phosphate + H(+) = UMP + CO2 [RHEA:11596]

Pathway: UMP biosynthesis via de novo pathway (pyrimidine metabolism) in Aspergillus oryzae (strain ATCC 42149 / RIB 40) (Yellow koji mold).
